TC 8: Accessory Factors Involved in Transport

Auxiliary transport proteins. Proteins that function with or are complexed to known transport proteins are included in this category. An example would be the membrane fusion proteins that facilitate transport across the two membranes of the Gram-negative bacterial cell envelope in a single step driven by the energy source (ATP or the pmf) utilized by a cytoplasmic membrane transporter. Energy coupling and regulatory proteins that do not actually participate in transport represent other possible examples. In some cases auxiliary proteins are considered to be part of the transport system with which they function, and in such cases no distinct entry in category 8 is provided.

These include:

8.A Auxiliary transport proteins. Proteins that in some way facilitate transport across one or more biological membranes but do not themselves participate directly in transport are included in this class. These proteins always function in conjunction with one or more established transport systems. They may provide a function connected with energy coupling to transport, play a structural role in complex formation, serve a biogenic or stability function or function in regulation.

8.A  Auxiliary transport proteins
8.B  Ribosomally synthesized protein/peptide toxins/agonists that target channels and carriers
8.C  Non-ribosomally synthesized toxins that target channels and carriers